Reaction: a 2-acyl-sn-glycero-3-phosphoethanolamine + a hepta-acylated core oligosaccharide lipid A (E. coli K-12 type) = lipid A-core oligosaccharide (E. coli K-12 core type) + 1-hexadecanoyl-2-acyl-sn-glycero-3-phosphoethanolamine
Not balanced or not checked.
Compounds:
- a 2-acyl-sn-glycero-3-phosphoethanolamine (MNXM101606; chebi:65213), C6H13NO7P*, charge 0, SMILES [*]C(=O)O[C@H](CO)COP(=O)([O-])OCC[NH3+]
- a hepta-acylated core oligosaccharide lipid A (E. coli K-12 type) (MNXM819641; metacycM:a-hepta-acylated-core-oligosaccharide-li), C178H312N2O90P4, charge -10, SMILES CCCCCCCCCCCCCCCC(=O)O[C@H](CCCCCCCCCCC)CC(=O)N[C@H]1[C@@H](OP(=O)([O-])[O-])O[C@H](CO[C@@H]2O[C@H](CO[C@]3(C(=O)[O-])C[C@@H](O[C@]4(C(=O)[O-])C[C@@H](O)[C@@H](O)[C@@H]([C@H](O)CO)O4)[C@@H](O[C@H]4O[C@H]([C@@H](O)CO)[C@@H](OP(=O)([O-])[O-])[C@H](O[C@H]5O[C@H]([C@H](O)CO[C@H]6O[C@H]([C@@H](O)CO)[C@@H](O)[C@H](O)[C@@H]6O)[C@@H](OP(=O)([O-])[O-])[C@H](O[C@H]6O[C@H](CO[C@H]7O[C@H](CO)[C@H](O)[C@H](O)[C@H]7O)[C@@H](O)[C@H](O[C@H]7O[C@H](CO)[C@@H](O)[C@H](O)[C@H]7O[C@H]7O[C@H](CO[C@H]8O[C@H]([C@@H](O)CO)[C@@H](O)[C@H](O)[C@@H]8O)[C@@H](O)[C@H](O)[C@H]7O)[C@H]6O)[C@@H]5O)[C@@H]4O)[C@@H]([C@H](O)CO)O3)[C@@H](OP(=O)([O-])[O-])[C@H](OC(=O)C[C@@H](CCCCCCCCCCC)OC(=O)CCCCCCCCCCCCC)[C@H]2NC(=O)C[C@@H](CCCCCCCCCCC)OC(=O)CCCCCCCCCCC)[C@@H](O)[C@@H]1OC(=O)C[C@H](O)CCCCCCCCCCC
- lipid A-core oligosaccharide (E. coli K-12 core type) (MNXM1372373; metacycM:CPD-21359), C162H282N2O89P4, charge -10, SMILES CCCCCCCCCCCCCC(=O)O[C@H](CCCCCCCCCCC)CC(=O)O[C@@H]1[C@@H](NC(=O)C[C@@H](CCCCCCCCCCC)OC(=O)CCCCCCCCCCC)[C@H](OC[C@H]2O[C@H](OP(=O)([O-])[O-])[C@H](NC(=O)C[C@H](O)CCCCCCCCCCC)[C@@H](OC(=O)C[C@H](O)CCCCCCCCCCC)[C@@H]2O)O[C@H](CO[C@]2(C(=O)[O-])C[C@@H](O[C@]3(C(=O)[O-])C[C@@H](O)[C@@H](O)[C@@H]([C@H](O)CO)O3)[C@@H](O[C@H]3O[C@H]([C@@H](O)CO)[C@@H](OP(=O)([O-])[O-])[C@H](O[C@H]4O[C@H]([C@H](O)CO[C@H]5O[C@H]([C@@H](O)CO)[C@@H](O)[C@H](O)[C@@H]5O)[C@@H](OP(=O)([O-])[O-])[C@H](O[C@H]5O[C@H](CO[C@H]6O[C@H](CO)[C@H](O)[C@H](O)[C@H]6O)[C@@H](O)[C@H](O[C@H]6O[C@H](CO)[C@@H](O)[C@H](O)[C@H]6O[C@H]6O[C@H](CO[C@H]7O[C@H]([C@@H](O)CO)[C@@H](O)[C@H](O)[C@@H]7O)[C@@H](O)[C@H](O)[C@H]6O)[C@H]5O)[C@@H]4O)[C@@H]3O)[C@@H]([C@H](O)CO)O2)[C@H]1OP(=O)([O-])[O-]
- 1-hexadecanoyl-2-acyl-sn-glycero-3-phosphoethanolamine (MNXM150046; chebi:77370), C22H43NO8P*, charge 0, SMILES [*]C(=O)O[C@H](COC(=O)CCCCCCCCCCCCCCC)COP(=O)([O-])OCC[NH3+]

The same reaction in each source database:
- MetaCyc: a 1-palmitoyl-2-acyl-phosphatidylethanolamine + lipid A-core oligosaccharide (E. coli K-12 core type) => a hepta-acylated core oligosaccharide lipid A (E. coli K-12 type) + a 1-lysophosphatidylethanolamine

Names: lipid IVA palmitoyltransferase
EC numbers: 2.3.1.251 (lipid IVA palmitoyltransferase)
Source identifiers: MetaCyc RXN-20914
MetaNetX MNXR165150
